MNXR203186: reaction in the MetaNetX namespace

Reaction: 3-methylbenzyl alcohol + O2 = 3-methylbenzaldehyde + H2O2
Mass and charge balanced.
Compounds:
- 3-methylbenzyl alcohol (MNXM3486; chebi:27995), C8H10O, charge 0, SMILES CC1=CC=CC(CO)=C1
- O2 (MNXM735438; chebi:15379), O2, charge 0, SMILES O=O
- 3-methylbenzaldehyde (MNXM4040; chebi:28476), C8H8O, charge 0, SMILES CC1=CC(C=O)=CC=C1
- H2O2 (MNXM732620; chebi:16240), H2O2, charge 0, SMILES [H]OO[H]

The same reaction in each source database:
- Rhea 80439: 3-methylbenzyl alcohol + O2 = 3-methylbenzaldehyde + H2O2
